Ortholog: Chaseviridae HNH endonuclease
KEGG ortholog K27373
